Organism: Chlorobium phaeobacteroides (strain DSM 266 / SMG 266 / 2430)

Sub-pathway: (S)-dihydroorotate from bicarbonate
Step 2 of 3: Aspartate carbamoyltransferase catalytic subunit, gene pyrB (Cpha266_0719), UniProt A1BEE6, EC 2.1.3.2
  carbamoyl phosphate + L-aspartate = N-carbamoyl-L-aspartate + phosphate + H(+) [RHEA:20013]
  Function: Catalyzes the condensation of carbamoyl phosphate and aspartate to form carbamoyl aspartate and inorganic phosphate, the committed step in the de novo pyrimidine nucleotide biosynthesis pathway.
  Evidence for the pathway: by sequence model

Sub-pathway: UMP from orotate
Step 1 of 2: Orotate phosphoribosyltransferase, gene pyrE (Cpha266_2571), UniProt A1BJI2, EC 2.4.2.10
  orotidine 5'-phosphate + diphosphate = orotate + 5-phospho-alpha-D-ribose 1-diphosphate [RHEA:10380]
  Cofactors: Mg(2+)
  Function: Catalyzes the transfer of a ribosyl phosphate group from 5-phosphoribose 1-diphosphate to orotate, leading to the formation of orotidine monophosphate (OMP).
  Evidence for the pathway: by sequence model

Pathway: UMP biosynthesis via de novo pathway (pyrimidine metabolism) in Chlorobium phaeobacteroides (strain DSM 266 / SMG 266 / 2430).
